Reaction: 2 H(+) + 4,4-dimethyl-5alpha-cholesta-8,24-dien-3beta-ol + 3 O2 + 3 NADPH = 3 NADP(+) + 4beta-methylzymosterol-4alpha-carboxylate + 4 H2O
Mass and charge balanced.
Compounds:
- H(+) (MNXM1; mnx:PROTON), H, charge 1, SMILES [H+]
- 4,4-dimethyl-5alpha-cholesta-8,24-dien-3beta-ol (MNXM37116; chebi:18364), C29H48O, charge 0, SMILES CC(C)=CCC[C@@H](C)[C@H]1CC[C@H]2C3=C(CC[C@]12C)[C@@]1(C)CC[C@H](O)C(C)(C)[C@@H]1CC3
- O2 (MNXM735438; chebi:15379), O2, charge 0, SMILES O=O
- NADPH (MNXM738702; chebi:57783), C21H26N7O17P3, charge -4, SMILES NC(=O)C1=CN([C@@H]2O[C@H](COP(=O)([O-])OP(=O)([O-])OC[C@H]3O[C@@H](N4C=NC5=C4N=CN=C5N)[C@H](OP(=O)([O-])[O-])[C@@H]3O)[C@@H](O)[C@H]2O)C=CC1
- NADP(+) (MNXM5; chebi:58349), C21H25N7O17P3, charge -3, SMILES NC(=O)C1=CC=C[N+]([C@@H]2O[C@H](COP(=O)([O-])OP(=O)([O-])OC[C@H]3O[C@@H](N4C=NC5=C4N=CN=C5N)[C@H](OP(=O)([O-])[O-])[C@@H]3O)[C@@H](O)[C@H]2O)=C1
- 4beta-methylzymosterol-4alpha-carboxylate (MNXM732410; chebi:64925), C29H45O3, charge -1, SMILES CC(C)=CCC[C@@H](C)[C@H]1CC[C@H]2C3=C(CC[C@]12C)[C@@]1(C)CC[C@H](O)[C@@](C)(C(=O)[O-])[C@@H]1CC3
- H2O (WATER; mnx:WATER), H2O, charge 0, SMILES [H]O[H]

The same reaction in each source database:
- BiGG: 4 H2O H2O + 3 Nicotinamide adenine dinucleotide phosphate + 4 Methylzymosterol intermediate 1 C29H46O3 = 2 H+ + 3 Nicotinamide adenine dinucleotide phosphate - reduced + 3 O2 O2 + 4 4 dimethylzymosterol C29H48O
- BiGG: 4 H2O H2O + 3 Nicotinamide adenine dinucleotide phosphate + 4 Methylzymosterol intermediate 1 C29H46O3 = 3 H+ + 3 Nicotinamide adenine dinucleotide phosphate - reduced + 3 O2 O2 + 4 4 dimethylzymosterol C29H48O
- ModelSEED: 3 NADPH + 3 O2 + 2 H+ + 14-Demethyllanosterol = 4 H2O + 3 NADP + 4alpha-Methylzymosterol-4-carboxylate
- VMH: 3 O2 + 3 h + 3 Nicotinamide adenine dinucleotide phosphate - reduced + 14-demethyllanosterol => 4 Water + 3 Nicotinamide adenine dinucleotide phosphate + 4-Methylzymosterol intermediate 1

Names: 4,4-dimethyl-5alpha-cholesta-8,24-dien-3beta-ol monooxygenase; C 4 sterol methyl oxidase 4 4 dimethylzymosterol; C-4 sterol methyl oxidase (4,4-dimethylzymosterol); R07509; 4,4-dimethylzymosterol 4-monooxygenase
EC numbers: 1.14.13.72 (Transferred entry: 1.14.18.9)
Source identifiers: BiGG 44MZYMMO, BiGG C4STMO1, BiGG C4STMO1r, ModelSEED rxn11683, VMH C4STMO1r
MetaNetX MNXR149953
